Reaction: anthracene (MNXM6152) + O2 (MNXM735438) + 2 e(-) (MNXM861) = Anthracene-9,10-dihydrodiol (MNXM6177)
Not balanced or not checked.
Compounds:
- anthracene (MNXM6152; chebi:35298), C14H10, charge 0, SMILES C1=CC=C2C=C3C=CC=CC3=CC2=C1
- O2 (MNXM735438; chebi:15379), O2, charge 0, SMILES O=O
- e(-) (MNXM861; chebi:10545)
- Anthracene-9,10-dihydrodiol (MNXM6177; chebi:80377), C14H12O2, charge 0, SMILES OC1C2=CC=CC=C2C(O)C2=C1C=CC=C2

The same reaction in each source database:
- KEGG: Anthracene + Oxygen + 2 H+ + 2 e- <=> Anthracene-9,10-dihydrodiol
- ModelSEED: O2 + 2 H+ + Anthracene + 2 e- = Anthracene-9,10-dihydrodiol

Names: R07687
EC numbers: 1.14.-.-
Source identifiers: KEGG R07687, ModelSEED rxn11686
MetaNetX MNXR111280
